Glycan: (4-C-methyl-GlcA6N)1 (GlcNAc)1 (QuiNAc)1 (P)1
KEGG glycan G07466

## Properties
Mass: 677.6
Composition: (4-C-methyl-GlcA6N)1 (GlcNAc)1 (QuiNAc)1 (P)1

## Cross-references
CCSD
GlyTouCan: G96906SA
JCGGDB: JCGG-STR009665
